Selenocysteinyl-tRNA(Sec) biosynthesis in Exiguobacterium artemiae (strain DSM 17290 / CCUG 55495 / CIP 109462 / JCM 13490 / 255-15) (Exiguobacterium sibiricum)

Class: Aminoacyl-tRNA biosynthesis

Sub-pathway: L-seryl-tRNA(Sec) from L-serine and tRNA(Sec)
Step 1 of 1: Serine--tRNA ligase, gene serS (Exig_0013), UniProt B1YGC4, EC 6.1.1.11
  tRNA(Ser) + L-serine + ATP = L-seryl-tRNA(Ser) + AMP + diphosphate + H(+) [RHEA:12292]
  tRNA(Sec) + L-serine + ATP = L-seryl-tRNA(Sec) + AMP + diphosphate + H(+) [RHEA:42580]
  Location: Cytoplasm
  Evidence for the pathway: by sequence model
